A biosynthetic gene cluster
Organism: Aschersonia paraphysata (NCBI taxon 370937)
Biosynthetic class: PKS
Locus: MK449412.1, positions 1-22627. Evidence linking the locus to the compound: Enzymatic assays
Annotation: completeness unknown, quality questionable.

Genes, in cluster order
- ashL (QDK64758.1; 648 aa, - strand): AshL
- ashT (QDK64761.1; 548 aa, + strand): AshT. predicted role: transport
- ashZ (QDK64759.1; 141 aa, - strand): AshZ
- ashP (QDK64760.1; 2110 aa, + strand): AshP. predicted role: biosynthetic; domain order SAT - PKS_KS(Iterative-KS) - PKS_AT - PT - ACP - Thioesterase

References: PMID 31050129

This cluster makes (P)-ustilaginoidin A (MIBiG BGC0002301).

Compounds
- (P)-ustilaginoidin A